# Chrm4
Organism: Mus musculus
Protein name: Muscarinic acetylcholine receptor M4

Ligands in cell-cell communication lists:
- Acetylcholine: listed by MEBOCOST; metabolite receptor
- Ach (made or released through Chat+Slc18a3): listed by NeuronChatDB; Neurotransmitter
- Agt (Angiotensinogen): listed by NicheNet v1; predicted
- Apln (Apelin): listed by NicheNet v1; predicted
- Ccl19 (C-C motif chemokine 19): listed by NicheNet v1; predicted
- Ccl20 (C-C motif chemokine 20): listed by NicheNet v1; predicted
- Ccl21a (C-C motif chemokine 21a): listed by NicheNet v1; predicted
- Ccl25 (C-C motif chemokine 25): listed by NicheNet v1; predicted
- Ccl28 (C-C motif chemokine 28): listed by NicheNet v1; predicted
- Ccl5 (C-C motif chemokine 5): listed by NicheNet v1; predicted
- Cort (Cortistatin): listed by NicheNet v1; predicted
- Cxcl1 (Growth-regulated alpha protein): listed by NicheNet v1; predicted
- Cxcl10 (C-X-C motif chemokine 10): listed by NicheNet v1; predicted
- Cxcl11 (C-X-C motif chemokine 11): listed by NicheNet v1; predicted
- Cxcl12 (Stromal cell-derived factor 1): listed by NicheNet v1; predicted
- Cxcl13 (C-X-C motif chemokine 13): listed by NicheNet v1; predicted
- Cxcl16 (C-X-C motif chemokine 16): listed by NicheNet v1; predicted
- Cxcl2 (C-X-C motif chemokine 2): listed by NicheNet v1; predicted
- Cxcl5 (C-X-C motif chemokine 5): listed by NicheNet v1; predicted
- Cxcl9 (C-X-C motif chemokine 9): listed by NicheNet v1; predicted
- Gal (Galanin peptides): listed by NicheNet v1; predicted
- Gm13306: listed by NicheNet v1; predicted
- Hc: listed by NicheNet v1; predicted
- Insl5 (Insulin-like peptide INSL5): listed by NicheNet v1; predicted
- Npy (Pro-neuropeptide Y): listed by NicheNet v1; predicted
- Pdyn (Proenkephalin-B): listed by NicheNet v1; predicted
- Penk (Proenkephalin-A): listed by NicheNet v1; predicted
- Pf4 (Platelet factor 4): listed by NicheNet v1; predicted
- Pmch (Pro-MCH): listed by NicheNet v1; predicted
- Pnoc (Prepronociceptin): listed by NicheNet v1; predicted
- Pomc (Pro-opiomelanocortin): listed by NicheNet v1; predicted
- Ppbp: listed by NicheNet v1; predicted
- Ppy (Pancreatic polypeptide prohormone): listed by NicheNet v1; predicted
- Pyy (Peptide YY): listed by NicheNet v1; predicted
- Rln3 (Relaxin-3): listed by NicheNet v1; predicted
- Saa1 (Serum amyloid A-1 protein): listed by NicheNet v1; predicted
- Slc10a4+Chat: listed by CellChatDB v2; Ach signalling; non-protein signaling; PMID 33674322, 25176177
- Slc18a3+Chat: listed by CellChatDB v2; Ach signalling; non-protein signaling; PMID 33674322, 25176177
- Slc5a7+Chat: listed by CellChatDB v2; Ach signalling; non-protein signaling; PMID 33674322, 25176177
- Sst (Somatostatin): listed by NicheNet v1; predicted